Reaction: 1,2-Diacyl-sn-glycerol(16:0/20:5(5Z,8Z,11Z,14Z,17Z)) + (9Z,12Z)-octadecadienoate = Triacylglycerol (16:0/20:5(5Z,8Z,11Z,14Z,17Z)/18:2(9Z,12Z)) + H2O
Not balanced or not checked.
Compounds:
- 1,2-Diacyl-sn-glycerol(16:0/20:5(5Z,8Z,11Z,14Z,17Z)) (MNXM1091517; biggM:12dgr160205n3)
- (9Z,12Z)-octadecadienoate (MNXM1108069; chebi:30245), C18H31O2, charge -1, SMILES CCCCC/C=C\C/C=C\CCCCCCCC(=O)[O-]
- Triacylglycerol (16:0/20:5(5Z,8Z,11Z,14Z,17Z)/18:2(9Z,12Z)) (MNXM1094181; biggM:tag160205n3182n6)
- H2O (WATER; mnx:WATER), H2O, charge 0, SMILES [H]O[H]

The same reaction in each source database:
- BiGG: H+ + Linoleic acid (all cis C18:2) n-6 + 1,2-Diacyl-sn-glycerol(16:0/20:5(5Z,8Z,11Z,14Z,17Z)) = H2O H2O + Triacylglycerol (16:0/20:5(5Z,8Z,11Z,14Z,17Z)/18:2(9Z,12Z))

Names: Triacylglycerol acylhydrolase (16:0/20:5(5Z,8Z,11Z,14Z,17Z)/18:2(9Z,12Z))

Source identifiers: BiGG TAGAH_PALM_EPA_LNA_c
MetaNetX MNXR162876
